MNXR161665: Phospholipid: diacylglycerol acyltransferase (14:0/20:5(5Z,8Z,11Z,14Z,17Z)/16:1(9Z))

Reaction: 1,2-Diacyl-sn-glycerol(14:0/20:5(5Z,8Z,11Z,14Z,17Z)) + Phosphatidylcholine(20:5(5Z,8Z,11Z,14Z,17Z)/16:1(9Z)) = 1-20:5(5Z,8Z,11Z,14Z,17Z)-2-lysophosphatidylcholine + Triacylglycerol (14:0/20:5(5Z,8Z,11Z,14Z,17Z)/16:1(9Z))
Not balanced or not checked.
Compounds:
- 1,2-Diacyl-sn-glycerol(14:0/20:5(5Z,8Z,11Z,14Z,17Z)) (MNXM1091508; biggM:12dgr140205n3)
- Phosphatidylcholine(20:5(5Z,8Z,11Z,14Z,17Z)/16:1(9Z)) (MNXM1093795; biggM:pc205n31619Z)
- 1-20:5(5Z,8Z,11Z,14Z,17Z)-2-lysophosphatidylcholine (MNXM1091654; biggM:1agpc205)
- Triacylglycerol (14:0/20:5(5Z,8Z,11Z,14Z,17Z)/16:1(9Z)) (MNXM1094164; biggM:tag140205n31619Z)

The same reaction in each source database:
- BiGG PLDAGAT_MYRS_EPA_HDE_PC_6_c (Phospholipid: diacylglycerol acyltransferase (14:0/20:5(5Z,8Z,11Z,14Z,17Z)/16:1(9Z))): 1-20:5(5Z,8Z,11Z,14Z,17Z)-2-lysophosphatidylcholine + Triacylglycerol (14:0/20:5(5Z,8Z,11Z,14Z,17Z)/16:1(9Z)) = 1,2-Diacyl-sn-glycerol(14:0/20:5(5Z,8Z,11Z,14Z,17Z)) + Phosphatidylcholine(20:5(5Z,8Z,11Z,14Z,17Z)/16:1(9Z))
